Actions of IL-21 on T cells are context-dependent and shaped by cellular and environmental parameters
IL-21 and T cell differentiation: consider the context. Yuan Tian, et al. Trends Immunol. ;37(8):557-568. PMC4969098, F3

The actions of IL-21 on T cells are context-dependent and shaped by cellular and environmental parameters. IL-21 signals are interpreted and integrated via a network that includes STAT, MAPK, and PI3K-AKT transduction pathways. STAT proteins are central constituents of this network, and a wide array of cytokines including IL-6, IL-10, IL-2, IL-7 as well as IL-15 activate overlapping and distinct STAT proteins that cooperate with, counteract, or compensate for IL-21. Suppressor of cytokine signaling (SOCS) proteins, which attenuate STAT activation also provide an additional level of regulation. IL-21 may integrate with TCR-signals via the PI3K-AKT pathway which can culminate in the activation of mammalian target of rapamycin (mTOR), which is also sensitive to nutrient levels and plays important roles in T cell metabolism and differentiation. In addition, mTOR has been shown in CD8 T cells to promote the expression of interferon regulatory factor 4 (IRF4), which is necessary for STAT3 binding to many of its target sties. IL-21 can also promote proliferative responses by activation of MAPK. Thus, antigenic signals, other cytokines, and the metabolic status of the responding cell all likely contribute to the eventual outcome of IL-21 signaling. Finally, the epigenetic profiles of target genes and the binding of transcriptional regulators may mutually influence each other, adding to the cell-type dependent control of the magnitude and patterns of gene expression that dictate the differentiation, plasticity, and survival of the responding cells. Abbreviations: MAPK, mitogen-activated protein kinase; MHC, major histocompatibility complex; PI3K, phosphoinositide 3- kinase; RAGs, RAS-related GTP-binding protein family of small GTPases; STAT, signal transducer and activator of transcription; TCR, T cell receptor.

Text mining of the figure suggests these Homo sapiens genes: STAT1, STAT3, MTOR, STAT4, IRF4
